Organism: Mus musculus

Receptors in cell-cell communication lists:
1. Adgrl1 (Adhesion G protein-coupled receptor L1): listed by CellChatDB v2, OmniPath ligrecextra; ADGRL signalling; cell-cell contact; PMID 25728924, 34022279, 27091502, 35907405, 24273166
2. A0A0G2JGM8: listed by OmniPath ligrecextra; PMID 27091502, 34022279, 24273166, 25728924, 35907405
3. Adgrl2 (Adhesion G protein-coupled receptor L2): listed by CellChatDB v2; ADGRL signalling; cell-cell contact; PMID 25728924, 34022279, 27091502, 35907405
4. Adgrl3 (Adhesion G protein-coupled receptor L3): listed by CellChatDB v2; ADGRL signalling; cell-cell contact; PMID 25728924, 34022279, 27091502, 35907405

Ligand: Tenm1
Protein name: Teneurin-1